Rbm6 (MGI:MGI:1338037)
Organism: Mus musculus
Type: Gene Ontology causal activity model

Other statements:
- Rbm6 (located in nucleus) [direct assay: PMID 11555636]